Ozone (part 29 of 32)
Mus musculus, Comparative Toxicogenomics Database, MeSH D010126

- [Air Pollutants results in increased abundance of [Ozone co-treated with Soot]] which results in decreased expression of TMEFF2 mRNA (PMID 34911549)
- [Air Pollutants results in increased abundance of Ozone] which results in decreased expression of TMEFF2 mRNA (PMID 34911549)
- [Air Pollutants results in increased abundance of [Ozone co-treated with Soot]] which results in decreased expression of TMEM100 mRNA (PMID 34911549)
- [Air Pollutants results in increased abundance of Ozone] which results in decreased expression of TMEM100 mRNA (PMID 34911549)
- [Air Pollutants results in increased abundance of [Ozone co-treated with Soot]] which results in increased expression of TMEM107 mRNA (PMID 34911549)
- [Air Pollutants results in increased abundance of [Ozone co-treated with Soot]] which results in decreased expression of TMEM119 mRNA (PMID 34911549)
- [Air Pollutants results in increased abundance of Ozone] which results in decreased expression of TMEM119 mRNA (PMID 34911549)
- [Air Pollutants results in increased abundance of [Ozone co-treated with Soot]] which results in decreased expression of TMEM121B mRNA (PMID 34911549)
- [Air Pollutants results in increased abundance of [Ozone co-treated with Soot]] which results in increased expression of TMEM125 mRNA (PMID 34911549)
- [Air Pollutants results in increased abundance of Ozone] which results in increased expression of TMEM125 mRNA (PMID 34911549)
- [Air Pollutants results in increased abundance of [Ozone co-treated with Soot]] which results in increased expression of TMEM132A mRNA (PMID 34911549)
- [Air Pollutants results in increased abundance of [Ozone co-treated with Soot]] which results in decreased expression of TMEM132C mRNA (PMID 34911549)
- [Air Pollutants results in increased abundance of [Ozone co-treated with Soot]] which results in decreased expression of TMEM132D mRNA (PMID 34911549)
- [Air Pollutants results in increased abundance of Ozone] which results in decreased expression of TMEM132D mRNA (PMID 34911549)
- [Air Pollutants results in increased abundance of [Ozone co-treated with Soot]] which results in increased expression of TMEM139 mRNA (PMID 34911549)
- [Air Pollutants results in increased abundance of Ozone] which results in increased expression of TMEM139 mRNA (PMID 34911549)
- [Air Pollutants results in increased abundance of [Ozone co-treated with Soot]] which results in decreased expression of TMEM140 mRNA (PMID 34911549)
- [Air Pollutants results in increased abundance of Ozone] which results in decreased expression of TMEM14A mRNA (PMID 27106289, 34911549)
- [Air Pollutants results in increased abundance of [Ozone co-treated with Soot]] which results in increased expression of TMEM14C mRNA (PMID 34911549)
- [Air Pollutants results in increased abundance of Ozone] which results in decreased expression of TMEM150C mRNA (PMID 34911549)
- [Air Pollutants results in increased abundance of Ozone] which results in decreased expression of TMEM158 mRNA (PMID 34911549)
- [Air Pollutants results in increased abundance of [Ozone co-treated with Soot]] which results in increased expression of TMEM176A mRNA (PMID 34911549)
- [Air Pollutants results in increased abundance of Ozone] which results in increased expression of TMEM176A mRNA (PMID 34911549)
- [Air Pollutants results in increased abundance of Ozone] which results in decreased expression of TMEM178 mRNA (PMID 34911549)
- [Air Pollutants results in increased abundance of Ozone] which results in increased expression of TMEM184C mRNA (PMID 34911549)
- [Air Pollutants results in increased abundance of Ozone] which results in decreased expression of TMEM200A mRNA (PMID 27106289)
- [Air Pollutants results in increased abundance of [Ozone co-treated with Soot]] which results in decreased expression of TMEM204 mRNA (PMID 34911549)
- [Air Pollutants results in increased abundance of Ozone] which results in decreased expression of TMEM204 mRNA (PMID 34911549)
- [Air Pollutants results in increased abundance of [Ozone co-treated with Soot]] which results in increased expression of TMEM213 mRNA (PMID 34911549)
- [Air Pollutants results in increased abundance of Ozone] which results in increased expression of TMEM213 mRNA (PMID 27106289, 34911549)
- [Air Pollutants results in increased abundance of [Ozone co-treated with Soot]] which results in decreased expression of TMEM221 mRNA (PMID 34911549)
- [Air Pollutants results in increased abundance of Ozone] which results in decreased expression of TMEM221 mRNA (PMID 34911549)
- [Air Pollutants results in increased abundance of [Ozone co-treated with Soot]] which results in increased expression of TMEM231 mRNA (PMID 34911549)
- [Air Pollutants results in increased abundance of Ozone] which results in decreased expression of TMEM232 mRNA (PMID 27106289)
- [Air Pollutants results in increased abundance of [Ozone co-treated with Soot]] which results in increased expression of TMEM238 mRNA (PMID 34911549)
- [Air Pollutants results in increased abundance of [Ozone co-treated with Soot]] which results in increased expression of TMEM256 mRNA (PMID 34911549)
- [Air Pollutants results in increased abundance of Ozone] which results in increased expression of TMEM26 mRNA (PMID 27106289)
- [Air Pollutants results in increased abundance of [Ozone co-treated with Soot]] which results in increased expression of TMEM268 mRNA (PMID 34911549)
- [Air Pollutants results in increased abundance of Ozone] which results in increased expression of TMEM268 mRNA (PMID 34911549)
- [Air Pollutants results in increased abundance of [Ozone co-treated with Soot]] which results in decreased expression of TMEM278 mRNA (PMID 34911549)
- [Air Pollutants results in increased abundance of [Ozone co-treated with Soot]] which results in increased expression of TMEM30B mRNA (PMID 34911549)
- [Air Pollutants results in increased abundance of Ozone] which results in increased expression of TMEM33 mRNA (PMID 34911549)
- [Air Pollutants results in increased abundance of Ozone] which results in decreased expression of TMEM35 mRNA (PMID 27106289)
- [Air Pollutants results in increased abundance of Ozone] which results in decreased expression of TMEM35A mRNA (PMID 34911549)
- [Air Pollutants results in increased abundance of [Ozone co-treated with Soot]] which results in increased expression of TMEM37 mRNA (PMID 34911549)
- [Air Pollutants results in increased abundance of Ozone] which results in increased expression of TMEM37 mRNA (PMID 34911549)
- [Air Pollutants results in increased abundance of Ozone] which results in increased expression of TMEM41B mRNA (PMID 34911549)
- [Air Pollutants results in increased abundance of [Ozone co-treated with Soot]] which results in decreased expression of TMEM44 mRNA (PMID 34911549)
- [Air Pollutants results in increased abundance of Ozone] which results in decreased expression of TMEM44 mRNA (PMID 34911549)
- [Air Pollutants results in increased abundance of [Ozone co-treated with Soot]] which results in decreased expression of TMEM45B mRNA (PMID 34911549)
- [Air Pollutants results in increased abundance of Ozone] which results in decreased expression of TMEM45B mRNA (PMID 34911549)
- [Air Pollutants results in increased abundance of [Ozone co-treated with Soot]] which results in decreased expression of TMEM47 mRNA (PMID 34911549)
- [Air Pollutants results in increased abundance of [Ozone co-treated with Soot]] which results in increased expression of TMEM53 mRNA (PMID 34911549)
- [Air Pollutants results in increased abundance of [Ozone co-treated with Soot]] which results in increased expression of TMEM54 mRNA (PMID 34911549)
- [Air Pollutants results in increased abundance of Ozone] which results in increased expression of TMEM54 mRNA (PMID 34911549)
- [Air Pollutants results in increased abundance of [Ozone co-treated with Soot]] which results in increased expression of TMEM67 mRNA (PMID 34911549)
- [Air Pollutants results in increased abundance of Ozone] which results in increased expression of TMEM67 mRNA (PMID 27106289)
- [Air Pollutants results in increased abundance of Ozone] which results in increased expression of TMEM69 mRNA (PMID 34911549)
- [Air Pollutants results in increased abundance of [Ozone co-treated with Soot]] which results in decreased expression of TMEM71 mRNA (PMID 34911549)
- [Air Pollutants results in increased abundance of [Ozone co-treated with Soot]] which results in decreased expression of TMEM8B mRNA (PMID 34911549)
- [Air Pollutants results in increased abundance of Ozone] which results in decreased expression of TMIGD1 mRNA (PMID 27106289)
- [Air Pollutants results in increased abundance of [Ozone co-treated with Soot]] which results in decreased expression of TMOD1 mRNA (PMID 34911549)
- [Air Pollutants results in increased abundance of [Ozone co-treated with Soot]] which results in decreased expression of TMOD2 mRNA (PMID 34911549)
- [Air Pollutants results in increased abundance of [Ozone co-treated with Soot]] which results in increased expression of TMPRSS4 mRNA (PMID 34911549)
- [Air Pollutants results in increased abundance of Ozone] which results in increased expression of TMPRSS4 mRNA (PMID 34911549)
- [Air Pollutants results in increased abundance of [Ozone co-treated with Soot]] which results in increased expression of TMSB4X mRNA (PMID 34911549)
- [Air Pollutants results in increased abundance of [Ozone co-treated with Soot]] which results in decreased expression of TMT1A mRNA (PMID 34911549)
- [Air Pollutants results in increased abundance of Ozone] which results in decreased expression of TMT1A mRNA (PMID 34911549)
- [Air Pollutants results in increased abundance of [Ozone co-treated with Soot]] which results in decreased expression of TMTC1 mRNA (PMID 34911549)
- [Air Pollutants results in increased abundance of Ozone] which results in decreased expression of TMTC1 mRNA (PMID 27106289, 34911549)
- [Air Pollutants results in increased abundance of [Ozone co-treated with Soot]] which results in decreased expression of TMTC2 mRNA (PMID 34911549)
- [Air Pollutants results in increased abundance of Ozone] which results in decreased expression of TMTC2 mRNA (PMID 27106289)
- [Air Pollutants results in increased abundance of Ozone] which results in increased expression of TMTC3 mRNA (PMID 34911549)
- [Air Pollutants results in increased abundance of [Ozone co-treated with Soot]] which results in increased expression of TNC mRNA (PMID 34911549)
- [Air Pollutants results in increased abundance of Ozone] which results in increased expression of TNC mRNA (PMID 27106289, 34911549)
- TTPA protein affects the reaction [Ozone results in increased expression of TNC mRNA] (PMID 19555225)
- 3-(4-hydroxyphenyl)-4,5-dihydro-5-isoxazoleacetic acid methyl ester inhibits the reaction [Ozone results in increased expression of and results in increased secretion of TNF protein] (PMID 26752192)
- [Air Pollutants results in increased abundance of [Ozone co-treated with Soot]] which results in increased expression of TNF mRNA (PMID 34911549)
- [Air Pollutants results in increased abundance of [Ozone co-treated with Soot]] which results in increased expression of TNF protein (PMID 34911549)
- [Air Pollutants results in increased abundance of Ozone] promotes the reaction [Ovalbumin results in increased expression of TNF mRNA] (PMID 24188200)
- [Air Pollutants results in increased abundance of Ozone] promotes the reaction [Ovalbumin results in increased expression of TNF protein] (PMID 23747851)
- [Air Pollutants results in increased abundance of Ozone] which results in increased expression of TNF mRNA (PMID 26203683, 34911549)
- [Air Pollutants results in increased abundance of Ozone] which results in increased expression of TNF protein (PMID 22474022, 25010831, 34911549)
- alpha-Tocopherol inhibits the reaction [Ozone promotes the reaction [Ovalbumin results in increased expression of TNF mRNA]] (PMID 29284473)
- Budesonide inhibits the reaction [Ozone results in increased expression of TNF protein] (PMID 28279894)
- ferric ammonium citrate inhibits the reaction [Ozone results in increased expression of TNF protein] (PMID 24862973)
- [Ozone co-treated with Lipopolysaccharides] results in increased expression of TNF protein (PMID 18929643)
- Ozone inhibits the reaction [[[Industrial Waste results in increased abundance of Water Pollutants] which co-treated with naphthenic acid] results in decreased expression of TNF mRNA] (PMID 21940034)
- Ozone inhibits the reaction [[[Industrial Waste results in increased abundance of Water Pollutants] which co-treated with naphthenic acid] results in increased expression of TNF mRNA] (PMID 21940034)
- Ozone promotes the reaction [Ovalbumin results in increased expression of TNF mRNA] (PMID 29284473)
- Ozone results in increased expression of and results in increased secretion of TNF protein (PMID 26752192)
- pyrazolanthrone inhibits the reaction [Ozone results in increased expression of TNF mRNA] (PMID 17460151)
- sodium bisulfide inhibits the reaction [[Air Pollutants results in increased abundance of Ozone] which results in increased expression of TNF protein] (PMID 25010831)
- [Soot co-treated with Ozone] results in increased expression of TNF mRNA (PMID 36303316)
- TNF protein results in increased susceptibility to Ozone (PMID 18207479)
- [Air Pollutants results in increased abundance of [Ozone co-treated with Soot]] which results in increased expression of TNFAIP2 mRNA (PMID 34911549)
- [Air Pollutants results in increased abundance of Ozone] which results in increased expression of TNFAIP2 mRNA (PMID 34911549)
- [Air Pollutants results in increased abundance of [Ozone co-treated with Soot]] which results in increased expression of TNFAIP8L1 mRNA (PMID 34911549)
- [Air Pollutants results in increased abundance of Ozone] which results in increased expression of TNFAIP8L1 mRNA (PMID 34911549)
- [Air Pollutants results in increased abundance of [Ozone co-treated with Soot]] which results in decreased expression of TNFAIP8L2 mRNA (PMID 34911549)
- [Air Pollutants results in increased abundance of Ozone] which results in decreased expression of TNFAIP8L2 mRNA (PMID 34911549)
- [Air Pollutants results in increased abundance of [Ozone co-treated with Soot]] which results in decreased expression of TNFAIP8L3 mRNA (PMID 34911549)
- [Air Pollutants results in increased abundance of Ozone] which results in increased expression of TNFRSF10B mRNA (PMID 27106289)
- [Air Pollutants results in increased abundance of [Ozone co-treated with Soot]] which results in increased expression of TNFRSF11A mRNA (PMID 34911549)
- [Air Pollutants results in increased abundance of Ozone] which results in increased expression of TNFRSF11A mRNA (PMID 34911549)
- [Air Pollutants results in increased abundance of [Ozone co-treated with Soot]] which results in increased expression of TNFRSF12A mRNA (PMID 34911549)
- [Air Pollutants results in increased abundance of Ozone] which results in increased expression of TNFRSF12A mRNA (PMID 34911549)
- [Air Pollutants results in increased abundance of [Ozone co-treated with Soot]] which results in decreased expression of TNFRSF13B mRNA (PMID 34911549)
- [Air Pollutants results in increased abundance of [Ozone co-treated with Soot]] which results in decreased expression of TNFRSF13C mRNA (PMID 34911549)
- [Air Pollutants results in increased abundance of [Ozone co-treated with Soot]] which results in decreased expression of TNFRSF14 mRNA (PMID 34911549)
- [Air Pollutants results in increased abundance of [Ozone co-treated with Soot]] which results in decreased expression of TNFRSF19 mRNA (PMID 34911549)
- [Air Pollutants results in increased abundance of Ozone] which results in decreased expression of TNFRSF19 mRNA (PMID 27106289)
- TNFRSF1A protein affects the reaction [Ozone affects the expression of TNFRSF1B mRNA] (PMID 11159038)
- TNFRSF1B protein affects the reaction [Ozone affects the expression of TNFRSF1A mRNA] (PMID 11159038)
- [Air Pollutants results in increased abundance of [Ozone co-treated with Soot]] which results in increased expression of TNFRSF1B mRNA (PMID 34911549)
- [Air Pollutants results in increased abundance of Ozone] which results in increased expression of TNFRSF1B mRNA (PMID 34911549)
- [Air Pollutants results in increased abundance of [Ozone co-treated with Soot]] which results in decreased expression of TNFRSF22 mRNA (PMID 34911549)
- [Air Pollutants results in increased abundance of [Ozone co-treated with Soot]] which results in increased expression of TNFRSF23 mRNA (PMID 34911549)
- [Air Pollutants results in increased abundance of Ozone] which results in decreased expression of TNFRSF25 mRNA (PMID 27106289)
- [Air Pollutants results in increased abundance of [Ozone co-treated with Soot]] which results in increased expression of TNFRSF9 mRNA (PMID 34911549)
- [Air Pollutants results in increased abundance of Ozone] which results in increased expression of TNFRSF9 mRNA (PMID 27106289, 34911549)
- [Air Pollutants results in increased abundance of [Ozone co-treated with Soot]] which results in decreased expression of TNFSF10 mRNA (PMID 34911549)
- [Air Pollutants results in increased abundance of Ozone] which results in decreased expression of TNFSF10 mRNA (PMID 34911549)
- [Air Pollutants results in increased abundance of [Ozone co-treated with Soot]] which results in increased expression of TNFSF13 mRNA (PMID 34911549)
- [Air Pollutants results in increased abundance of Ozone] which results in increased expression of TNFSF13 mRNA (PMID 34911549)
- [Air Pollutants results in increased abundance of [Ozone co-treated with Soot]] which results in decreased expression of TNFSF15 mRNA (PMID 34911549)
- [Air Pollutants results in increased abundance of Ozone] which results in increased expression of TNFSF18 mRNA (PMID 27106289)
- [Air Pollutants results in increased abundance of [Ozone co-treated with Soot]] which results in increased expression of TNFSF9 mRNA (PMID 34911549)
- TTPA protein affects the reaction [Ozone results in increased expression of TNFSF9 mRNA] (PMID 19555225)
- [Air Pollutants results in increased abundance of [Ozone co-treated with Soot]] which results in decreased expression of TNFSFM13 mRNA (PMID 34911549)
- [Air Pollutants results in increased abundance of Ozone] which results in decreased expression of TNFSFM13 mRNA (PMID 34911549)
- [Air Pollutants results in increased abundance of [Ozone co-treated with Soot]] which results in decreased expression of TNIK mRNA (PMID 34911549)
- [Air Pollutants results in increased abundance of [Ozone co-treated with Soot]] which results in decreased expression of TNIP2 mRNA (PMID 34911549)
- [Air Pollutants results in increased abundance of [Ozone co-treated with Soot]] which results in increased expression of TNIP3 mRNA (PMID 34911549)
- [Air Pollutants results in increased abundance of Ozone] which results in increased expression of TNIP3 mRNA (PMID 27106289, 34911549)
- [Air Pollutants results in increased abundance of [Ozone co-treated with Soot]] which results in increased expression of TNN mRNA (PMID 34911549)
- [Air Pollutants results in increased abundance of Ozone] which results in decreased expression of TNNC1 mRNA (PMID 34911549)
- pyrazolanthrone promotes the reaction [Ozone results in increased expression of TNNI2 mRNA] (PMID 17460151)
- [Air Pollutants results in increased abundance of Ozone] which results in decreased expression of TNNI3 mRNA (PMID 34911549)
- [Air Pollutants results in increased abundance of Ozone] which results in decreased expression of TNNI3K mRNA (PMID 27106289)
- [Air Pollutants results in increased abundance of Ozone] which results in decreased expression of TNNT2 mRNA (PMID 34911549)
- [Air Pollutants results in increased abundance of [Ozone co-treated with Soot]] which results in decreased expression of TNR mRNA (PMID 34911549)
- [Air Pollutants results in increased abundance of Ozone] which results in decreased expression of TNR mRNA (PMID 34911549)
- [Air Pollutants results in increased abundance of Ozone] which results in decreased expression of TNRC6A mRNA (PMID 34911549)
- [Air Pollutants results in increased abundance of [Ozone co-treated with Soot]] which results in decreased expression of TNRC6B mRNA (PMID 34911549)
- [Air Pollutants results in increased abundance of Ozone] which results in decreased expression of TNRC6B mRNA (PMID 34911549)
- [Air Pollutants results in increased abundance of [Ozone co-treated with Soot]] which results in decreased expression of TNS1 mRNA (PMID 34911549)
- [Air Pollutants results in increased abundance of Ozone] which results in increased expression of TNS1 mRNA (PMID 34911549)
- [Air Pollutants results in increased abundance of [Ozone co-treated with Soot]] which results in increased expression of TOM1L1 mRNA (PMID 34911549)
- [Air Pollutants results in increased abundance of Ozone] which results in increased expression of TOM1L1 mRNA (PMID 34911549)
- [Air Pollutants results in increased abundance of [Ozone co-treated with Soot]] which results in decreased expression of TOM1L2 mRNA (PMID 34911549)
- [Air Pollutants results in increased abundance of [Ozone co-treated with Soot]] which results in increased expression of TOMM40 mRNA (PMID 34911549)
- [Air Pollutants results in increased abundance of [Ozone co-treated with Soot]] which results in increased expression of TOP2A mRNA (PMID 34911549)
- [Air Pollutants results in increased abundance of Ozone] which results in increased expression of TOP2A mRNA (PMID 27106289, 34911549)
- TTPA protein affects the reaction [Ozone results in increased expression of TOP2A mRNA] (PMID 19555225)
- [Air Pollutants results in increased abundance of [Ozone co-treated with Soot]] which results in decreased expression of TOP2B mRNA (PMID 34911549)
- [Air Pollutants results in increased abundance of [Ozone co-treated with Soot]] which results in increased expression of TOPBP1 mRNA (PMID 34911549)
- [Air Pollutants results in increased abundance of [Ozone co-treated with Soot]] which results in decreased expression of TOX2 mRNA (PMID 34911549)
- [Air Pollutants results in increased abundance of Ozone] which results in decreased expression of TOX2 mRNA (PMID 34911549)
- [Air Pollutants results in increased abundance of [Ozone co-treated with Soot]] which results in decreased expression of TOX3 mRNA (PMID 34911549)
- [Air Pollutants results in increased abundance of Ozone] which results in increased expression of TPBG mRNA (PMID 34911549)
- [Air Pollutants results in increased abundance of [Ozone co-treated with Soot]] which results in decreased expression of TPCN1 mRNA (PMID 34911549)
- [Air Pollutants results in increased abundance of [Ozone co-treated with Soot]] which results in increased expression of TPD52L2 mRNA (PMID 34911549)
- [Air Pollutants results in increased abundance of [Ozone co-treated with Soot]] which results in increased expression of TPM2 mRNA (PMID 34911549)
- [Air Pollutants results in increased abundance of [Ozone co-treated with Soot]] which results in increased expression of TPMT mRNA (PMID 34911549)
- [Air Pollutants results in increased abundance of Ozone] which results in increased expression of TPMT mRNA (PMID 34911549)
- [Air Pollutants results in increased abundance of [Ozone co-treated with Soot]] which results in decreased expression of TPPP mRNA (PMID 34911549)
- [Air Pollutants results in increased abundance of Ozone] which results in decreased expression of TPPP mRNA (PMID 27106289, 34911549)
- [Air Pollutants results in increased abundance of [Ozone co-treated with Soot]] which results in decreased expression of TPPP3 mRNA (PMID 34911549)
- [Air Pollutants results in increased abundance of Ozone] which results in decreased expression of TPRA1 mRNA (PMID 34911549)
- [Air Pollutants results in increased abundance of [Ozone co-treated with Soot]] which results in decreased expression of TPST1 mRNA (PMID 34911549)
- [Air Pollutants results in increased abundance of [Ozone co-treated with Soot]] which results in decreased expression of TPST2 mRNA (PMID 34911549)
- [Air Pollutants results in increased abundance of [Ozone co-treated with Soot]] which results in increased expression of TPX2 mRNA (PMID 34911549)
- [Air Pollutants results in increased abundance of Ozone] which results in increased expression of TPX2 mRNA (PMID 27106289, 34911549)
- [Air Pollutants results in increased abundance of [Ozone co-treated with Soot]] which results in decreased expression of TRAF1 mRNA (PMID 34911549)
- [Air Pollutants results in increased abundance of Ozone] which results in decreased expression of TRAF1 mRNA (PMID 34911549)
- [Air Pollutants results in increased abundance of [Ozone co-treated with Soot]] which results in decreased expression of TRAF3IP3 mRNA (PMID 34911549)
- [Air Pollutants results in increased abundance of [Ozone co-treated with Soot]] which results in increased expression of TRAF4 mRNA (PMID 34911549)
- [Air Pollutants results in increased abundance of Ozone] which results in increased expression of TRAF4 mRNA (PMID 34911549)
- [Air Pollutants results in increased abundance of Ozone] which results in decreased expression of TRAF5 mRNA (PMID 34911549)
- [Air Pollutants results in increased abundance of [Ozone co-treated with Soot]] which results in increased expression of TRAIP mRNA (PMID 34911549)
- [Air Pollutants results in increased abundance of Ozone] which results in increased expression of TRAIP mRNA (PMID 27106289, 34911549)
- [Air Pollutants results in increased abundance of [Ozone co-treated with Soot]] which results in decreased expression of TRAK1 mRNA (PMID 34911549)
- [Air Pollutants results in increased abundance of Ozone] which results in decreased expression of TRAK1 mRNA (PMID 34911549)
- [Air Pollutants results in increased abundance of [Ozone co-treated with Soot]] which results in decreased expression of TRARG1 mRNA (PMID 34911549)
- [Air Pollutants results in increased abundance of Ozone] which results in decreased expression of TRARG1 mRNA (PMID 34911549)
- [Air Pollutants results in increased abundance of [Ozone co-treated with Soot]] which results in decreased expression of TRBC2 mRNA (PMID 34911549)
- [Air Pollutants results in increased abundance of Ozone] which results in decreased expression of TRBC2 mRNA (PMID 34911549)
- [Air Pollutants results in increased abundance of Ozone] which results in decreased expression of TRDN mRNA (PMID 34911549)
- [Air Pollutants results in increased abundance of [Ozone co-treated with Soot]] which results in increased expression of TREM1 mRNA (PMID 34911549)
- [Air Pollutants results in increased abundance of Ozone] which results in increased expression of TREM1 mRNA (PMID 34911549)
- [Air Pollutants results in increased abundance of [Ozone co-treated with Soot]] which results in increased expression of TREM2 mRNA (PMID 34911549)
- [Air Pollutants results in increased abundance of Ozone] which results in increased expression of TREM2 mRNA (PMID 34911549)
- [Air Pollutants results in increased abundance of Ozone] which results in decreased expression of TREML1 mRNA (PMID 27106289, 34911549)
- [Air Pollutants results in increased abundance of [Ozone co-treated with Soot]] which results in decreased expression of TRIL mRNA (PMID 34911549)
- [Air Pollutants results in increased abundance of [Ozone co-treated with Soot]] which results in decreased expression of TRIM12A mRNA (PMID 34911549)
- [Air Pollutants results in increased abundance of Ozone] which results in decreased expression of TRIM12A mRNA (PMID 34911549)
- [Air Pollutants results in increased abundance of [Ozone co-treated with Soot]] which results in decreased expression of TRIM14 mRNA (PMID 34911549)
- [Air Pollutants results in increased abundance of [Ozone co-treated with Soot]] which results in increased expression of TRIM16 mRNA (PMID 34911549)
- [Air Pollutants results in increased abundance of [Ozone co-treated with Soot]] which results in increased expression of TRIM17 mRNA (PMID 34911549)
- [Air Pollutants results in increased abundance of Ozone] which results in increased expression of TRIM29 mRNA (PMID 34911549)
- [Air Pollutants results in increased abundance of [Ozone co-treated with Soot]] which results in decreased expression of TRIM30A mRNA (PMID 34911549)
- [Air Pollutants results in increased abundance of [Ozone co-treated with Soot]] which results in decreased expression of TRIM30B mRNA (PMID 34911549)
- [Air Pollutants results in increased abundance of [Ozone co-treated with Soot]] which results in decreased expression of TRIM30D mRNA (PMID 34911549)
- [Air Pollutants results in increased abundance of [Ozone co-treated with Soot]] which results in decreased expression of TRIM34A mRNA (PMID 34911549)
- [Air Pollutants results in increased abundance of Ozone] which results in decreased expression of TRIM35 mRNA (PMID 27106289)
- [Air Pollutants results in increased abundance of [Ozone co-treated with Soot]] which results in increased expression of TRIM46 mRNA (PMID 34911549)
- [Air Pollutants results in increased abundance of [Ozone co-treated with Soot]] which results in decreased expression of TRIM5 mRNA (PMID 34911549)
- [Air Pollutants results in increased abundance of Ozone] which results in decreased expression of TRIM5 mRNA (PMID 34911549)
- [Air Pollutants results in increased abundance of [Ozone co-treated with Soot]] which results in increased expression of TRIM59 mRNA (PMID 34911549)
- [Air Pollutants results in increased abundance of Ozone] which results in increased expression of TRIM59 mRNA (PMID 34911549)
- [Air Pollutants results in increased abundance of Ozone] which results in decreased expression of TRIM62 mRNA (PMID 34911549)
- [Air Pollutants results in increased abundance of Ozone] which results in decreased expression of TRIM63 mRNA (PMID 34911549)
- [Air Pollutants results in increased abundance of Ozone] which results in increased expression of TRIM67 mRNA (PMID 27106289)
